A glycan

Properties
Mass: 2194 (Asn)
Composition: (Gal)2 (GlcNAc)4 (LFuc)3 (Man)3 (Xyl)1 (Asn)1

Pathways
Various types of N-glycan biosynthesis (map00513)
Metabolic pathways (map01100)

Name of this glycan: (Gal)2 (GlcNAc)4 (LFuc)3 (Man)3 (Xyl)1 (Asn)1
KEGG glycan G12617

Cross-references
GlyTouCan: G33219SU
JCGGDB: JCGG-STR016077

References
Strasser R et al. A unique beta1,3-galactosyltransferase is indispensable for the biosynthesis of N-glycans containing Lewis a structures in Arabidopsis thaliana. Plant Cell 19:2278-92 (2007) PMID:17630273
